A KEGG ortholog group

## Functional classification
- KEGG Orthology (KO) > Brite Hierarchies > Protein families: genetic information processing > Membrane trafficking
- Membrane trafficking > Endocytosis > Rab GTPases and associated proteins > Rab associated proteins

The ortholog described above: USP6 N-terminal-like protein
KEGG ortholog K20133
Symbol: USP6NL

## Genes in model organisms
- Homo sapiens (human): USP6NL
- Mus musculus (house mouse): Usp6nl
- Drosophila melanogaster (fruit fly): RN-tre
- Caenorhabditis elegans (nematode): tbc-17
- Rattus norvegicus (rat): Usp6nl
- Danio rerio (zebrafish): si:dkeyp-19e1.3, si:ch211-288d18.1, usp6nl

## Cross-references
- GO: 0005096 0017137

## References
- Lanzetti L et al. The Eps8 protein coordinates EGF receptor signalling through Rac and trafficking through Rab5. Nature 408:374-7 (2000) doi:10.1038/35042605
